CTP biosynthesis via de novo pathway in Tropheryma whipplei (strain TW08/27) (Whipple's bacillus)

Class: Pyrimidine metabolism

Sub-pathway: UDP from UMP (UMPK route)
Step 1 of 1: Uridylate kinase, gene pyrH (TW320), UniProt Q83HZ6, EC 2.7.4.22
  UMP + ATP = UDP + ADP [RHEA:24400]
  Regulation: Inhibited by UTP.
  Location: Cytoplasm
  Evidence for the pathway: by sequence model

Sub-pathway: CTP from UDP
Step 2 of 2: CTP synthase, gene pyrG (TW110), UniProt Q83IC4, EC 6.3.4.2
  UTP + L-glutamine + ATP + H2O = CTP + L-glutamate + ADP + phosphate + 2 H(+) [RHEA:26426]
  L-glutamine + H2O = L-glutamate + NH4(+) [RHEA:15889]
  UTP + NH4(+) + ATP = CTP + ADP + phosphate + 2 H(+) [RHEA:16597]
  Regulation: Allosterically activated by GTP, when glutamine is the substrate; GTP has no effect on the reaction when ammonia is the substrate. The allosteric effector GTP functions by stabilizing the protein conformation that binds the tetrahedral intermediate(s) formed during glutamine hydrolysis. Inhibited by the product CTP, via allosteric rather than competitive inhibition.
  Evidence for the pathway: by sequence model
